Tyrosine, Tryptophan, and Phenylalanine Metabolism in Escherichia coli O83:H1 str. NRG 857C
Subsystem of iNRG857_1313, a genome-scale metabolic model of Escherichia coli O83:H1 str. NRG 857C. It holds 23 reactions and 24 genes.

1. 3-deoxy-D-arabino-heptulosonate 7-phosphate synthetase (DDPA), EC 2.5.1.54
   D-Erythrose 4-phosphate + H2O + Phosphoenolpyruvate -> 2-Dehydro-3-deoxy-D-arabino-heptonate 7-phosphate + Phosphate  (cytosol)
   Genes: NRG857_12920 or NRG857_03335 or NRG857_08540

2. 3-dehydroquinate synthase (DHQS), EC 4.2.3.4
   2-Dehydro-3-deoxy-D-arabino-heptonate 7-phosphate -> 3-Dehydroquinate + Phosphate  (cytosol)
   Genes: aroB [NRG857_16775]

3. 3-dehydroquinate dehydratase, irreversible (DHQTi), EC 4.2.1.10
   3-Dehydroquinate -> 3-Dehydroshikimate + H2O  (cytosol)
   Genes: aroD [NRG857_08480]

4. Shikimate dehydrogenase (SHK3Dr), EC 1.1.1.25, 1.1.1.282
   3-Dehydroshikimate + H+ + NADPH <-> NADP+ + Shikimate  (cytosol)
   Genes: NRG857_08475 or aroE [NRG857_16255]

5. Shikimate kinase (SHKK), EC 2.7.1.71
   ATP + Shikimate -> ADP + H+ + Shikimate 5-phosphate  (cytosol)
   Genes: aroK [NRG857_16780] or aroL [NRG857_01810]

6. 3-phosphoshikimate 1-carboxyvinyltransferase (PSCVT), EC 2.5.1.19
   Phosphoenolpyruvate + Shikimate 5-phosphate <-> 5-O-(1-Carboxyvinyl)-3-phosphoshikimate + Phosphate  (cytosol)
   Genes: NRG857_04135

7. Chorismate synthase (CHORS), EC 4.2.3.5
   5-O-(1-Carboxyvinyl)-3-phosphoshikimate -> Chorismate + Phosphate  (cytosol)
   Genes: NRG857_11795

8. Chorismate mutase (CHORM), EC 5.4.99.5
   Chorismate -> Prephenate  (cytosol)
   Genes: pheA [NRG857_12910] or tyrA [NRG857_12915]

9. Prephenate dehydrogenase (PPND), EC 1.3.1.12
   NAD+ + Prephenate -> 3-(4-Hydroxyphenyl)pyruvate + CO2 + NADH  (cytosol)
   Genes: tyrA [NRG857_12915]

10. Tyrosine transaminase (TYRTA), EC 2.6.1.57, 2.6.1.5, 2.6.1.9, 2.6.1.1
   2-Oxoglutarate + L-Tyrosine <-> 3-(4-Hydroxyphenyl)pyruvate + L-Glutamate  (cytosol)
   Genes: NRG857_20250 or NRG857_04235

11. Phenylalanine transaminase (PHETA1), EC 2.6.1.57, 2.6.1.5, 2.6.1.9, 2.6.1.1
   2-Oxoglutarate + L-Phenylalanine <-> L-Glutamate + Phenylpyruvate  (cytosol)
   Genes: NRG857_20250 or NRG857_04235 or NRG857_18730

12. Prephenate dehydratase (PPNDH), EC 4.2.1.91, 4.2.1.51
   H+ + Prephenate -> CO2 + H2O + Phenylpyruvate  (cytosol)
   Genes: pheA [NRG857_12910]

13. Anthranilate synthase (ANS), EC 4.1.3.27
   Chorismate + L-Glutamine -> Anthranilate + L-Glutamate + H+ + Pyruvate  (cytosol)
   Genes: NRG857_06485 and NRG857_06490

14. Acetyl-CoA:anthranilate acetyltransferase (ACANTHAT)
   Acetyl-CoA + Anthranilate -> N-Acetylanthranilate + CoA  (cytosol)
   Genes: NRG857_07260

15. Anthranilate phosphoribosyltransferase (ANPRT), EC 2.4.2.18
   Anthranilate + 5-Phospho-alpha-D-ribose 1-diphosphate -> Diphosphate + N-(5-Phospho-D-ribosyl)anthranilate  (cytosol)
   Genes: NRG857_06485

16. Phosphoribosylanthranilate isomerase (irreversible) (PRAIi), EC 5.3.1.24
   N-(5-Phospho-D-ribosyl)anthranilate -> 1-(2-Carboxyphenylamino)-1-deoxy-D-ribulose 5-phosphate  (cytosol)
   Genes: NRG857_06480

17. Indole-3-glycerol-phosphate synthase (IGPS), EC 4.1.1.48
   1-(2-Carboxyphenylamino)-1-deoxy-D-ribulose 5-phosphate + H+ -> C'-(3-Indolyl)-glycerol 3-phosphate + CO2 + H2O  (cytosol)
   Genes: NRG857_06480

18. Tryptophan synthase (indoleglycerol phosphate) (TRPS1), EC 4.2.1.20
   C'-(3-Indolyl)-glycerol 3-phosphate + L-Serine -> Glyceraldehyde 3-phosphate + H2O + L-Tryptophan  (cytosol)
   Genes: trpA [NRG857_06470] and NRG857_06475

19. Tryptophanase (L-tryptophan) (TRPAS2), EC 4.1.99.1
   H2O + L-Tryptophan <-> Indole + Ammonium + Pyruvate  (cytosol)
   Genes: tnaA [NRG857_18470]

20. Tryptophan synthase (indole) (TRPS2), EC 4.2.1.122, 4.2.1.20
   Indole + L-Serine -> H2O + L-Tryptophan  (cytosol)
   Genes: trpA [NRG857_06470] and NRG857_06475

21. Tryptophan synthase (indoleglycerol phosphate) (TRPS3), EC 4.1.2.8, 4.2.1.20
   C'-(3-Indolyl)-glycerol 3-phosphate -> Glyceraldehyde 3-phosphate + Indole  (cytosol)
   Genes: trpA [NRG857_06470] and NRG857_06475

22. Quinate dehydrogenase (QUINDH), EC 1.1.1.24, 1.1.1.282
   NAD+ + Quinate <-> 3-Dehydroquinate + 2 H+ + NADH  (cytosol)
   Genes: NRG857_08475

23. Phospho-L-tyrosine phosphatase (periplasmic) (TYRPpp)
   H2O + Phosphotyrosine -> Phosphate + L-Tyrosine  (periplasm)
   Genes: aphA [NRG857_20300]

Genes: NRG857_07260, pheA, tyrA, NRG857_11795, NRG857_06485, NRG857_06490, NRG857_12920, NRG857_03335, NRG857_08540, aroB, aroD, NRG857_06480, NRG857_20250, NRG857_04235, NRG857_18730, NRG857_04135, NRG857_08475, aroE, aroK, aroL, aphA, tnaA, trpA, NRG857_06475